Regulon: GcvA regulon
Species: Shewanella sp ANA-3
Database: RegPrecise 3
Biological process: Glycine metabolism
Effector: Glycine
Regulator family: LysR
Regulator locus tag: Shewana3_2894
Regulog: GcvA - Shewanellaceae
Regulator type: Transcription factor
Regulation mode: activator (repressor)
Size: 11 genes in 7 operons
Method: comparative genomics reconstruction; positions are relative to the first gene's start codon

Regulated operons:
Operon SO3987
  Site: ATTAGTATAACTAAT at -109 (score 5.6)
  SO3987 (Shewana3_0651): hypothetical protein
Operon SO3342
  Sites: ATGAAATATTCTAAT at -99 (score 4.8); TTTAAATAATCTCAT at -77 (score 4.2)
  SO3342 (Shewana3_1204): putative membrane protein
Operon SO2753
  Site: ATTAGCAAAACTAAT at -255 (score 5.2)
  SO2753 (Shewana3_2536): Prolyl endopeptidase (EC 3.4.21.26)
Operon sdaA
  Site: ATCAAAAAAACTAAT at -199 (score 4.4)
  sdaA (Shewana3_2295): L-serine dehydratase 1 (EC 4.3.1.17)
Operon gcvT-gcvH-gcvP
  Site: ATGAGAAAATCTAAT at -296 (score 5.5)
  gcvT (Shewana3_3501): Aminomethyltransferase (glycine cleavage system T protein) (EC 2.1.2.10)
  gcvH (Shewana3_3500): Glycine cleavage system H protein
  gcvP (Shewana3_3499): Glycine dehydrogenase [decarboxylating] (glycine cleavage system P protein) (EC 1.4.4.2)
Operon gcvA-SO1534
  Site: ATTAGAAAAACTAAT at -38 (score 5.6)
  gcvA (Shewana3_2894): Glycine cleavage system transcriptional activator GcvA
  SO1534 (Shewana3_2893): Predicted hydrolase of the alpha/beta-hydrolase fold
Operon kbl-tdh
  Site: ATTAGTTTTTATAAT at -148 (score 5)
  kbl (Shewana3_4104): 2-amino-3-ketobutyrate coenzyme A ligase (EC 2.3.1.29)
  tdh (Shewana3_4105): L-threonine 3-dehydrogenase (EC 1.1.1.103)
